H4C11 (histone cluster 1, H4j)
Signalling relations curated in SPIKE. Organism: Homo sapiens.

- Member of: H4 (family)
- Interacts with: TAF1 (IP) [PMID 16713569]